Complex: MRAS-PPP1CC-SHOC2 complex (hexamer)
Species: Homo sapiens
Database: CORUM
Description: SHOC2 is as an essential scaffolding protein that engages both PP1C and RAS to dephosphorylate RAF N-terminal phosphoserine. A fraction of particles in the SHOC2-PP1C-MRAS cryo-EM dataset adopted a 2:2:2 hexameric complex (a dimer of SHOC2-PP1C-MRAS heterotrimers)
Functions: Ras protein signal transduction; regulation of MAPK cascade
Disease: Analyses show that fitness defects caused by SHOC2 inactivation in cancer cell lines are directly associated with the oncogenic activity of H/K/NRAS and are independent of MRAS.
Cell line: in vitro
Purification: molecular sieving; surface plasmon resonance; 3D electron microscopy
Reference: PMID 35768504

Subunits (3):
- MRAS (muscle RAS oncogene homolog): Ras-related protein M-Ras; 2 copies
- SHOC2 (SHOC2 leucine rich repeat scaffold protein): Leucine-rich repeat protein SHOC-2; 2 copies
- PPP1CC (protein phosphatase 1 catalytic subunit gamma): Serine/threonine-protein phosphatase PP1-gamma catalytic subunit; 2 copies
